Reaction: 7,9,12-Decaketide intermediate 1 = 3,5,7,9,11,13,15,17,19-Nonaoxo-eicosanoyl-[acp]
Not balanced or not checked.

The same reaction in each source database:
- KEGG: 3,5,7,9,11,13,15,17,19-Nonaoxo-eicosanoyl-[acp] <=> 7,9,12-Decaketide intermediate 1
- ModelSEED: 3,5,7,9,11,13,15,17,19-Nonaoxo-eicosanoyl-[acp] = 7,9,12-Decaketide intermediate 1

Names: R09260

Source identifiers: KEGG R09260, ModelSEED rxn16120
MetaNetX MNXR112695
